# ADP-ribosyl cyclase 1
KEGG ortholog K01242
Symbol: CD38
EC: 3.2.2.6, 2.4.99.20

Reactions catalysed
- NAD+ + H2O <=> Nicotinamide + ADP-ribose (R00102)
- NADP+ + Nicotinate <=> Nicotinamide + Nicotinic acid adenine dinucleotide phosphate (R00119)
- NAD+ <=> Cyclic ADP-ribose + Nicotinamide + H+ (R10629)
- Cyclic ADP-ribose + H2O <=> ADP-ribose (R10630)
- NADP+ <=> 2'-Phospho-cyclic ADP-ribose + Nicotinamide + H+ (R10631)
- 2'-Phospho-cyclic ADP-ribose + Nicotinate + H+ <=> Nicotinic acid adenine dinucleotide phosphate (R10632)

Pathways
- Nicotinate and nicotinamide metabolism (map00760)
- Metabolic pathways (map01100)
- Calcium signaling pathway (map04020)
- Hematopoietic cell lineage (map04640)
- Oxytocin signaling pathway (map04921)
- Salivary secretion (map04970)
- Pancreatic secretion (map04972)

Functional classification
- KEGG Orthology (KO) > Brite Hierarchies > Protein families: signaling and cellular processes > CD molecules
- KEGG Orthology (KO) > Brite Hierarchies > Protein families: signaling and cellular processes > Glycosaminoglycan binding proteins
- Enzymes > 2. Transferases > 2.4  Glycosyltransferases > 2.4.99  Transferring other glycosyl groups > 2.4.99.20  2'-phospho-ADP-ribosyl cyclase/2'-phospho-cyclic-ADP-ribose transferase
- Enzymes > 3. Hydrolases > 3.2  Glycosylases > 3.2.2  Hydrolysing N-glycosyl compounds > 3.2.2.6  ADP-ribosyl cyclase/cyclic ADP-ribose hydrolase
- CD molecules > Proteins
- Glycosaminoglycan binding proteins > Hyaluronan > Cell surface receptors

Genes in model organisms
- Homo sapiens (human): BST1, CD38
- Mus musculus (house mouse): Bst1, Cd38
- Rattus norvegicus (rat): Cd38
- Danio rerio (zebrafish): 101886891

Cross-references
- GO: 0050135 0003953 0061809

References
- Jackson DG and Bell JI. Isolation of a cDNA encoding the human CD38 (T10) molecule, a cell surface glycoprotein with an unusual discontinuous pattern of expression during lymphocyte differentiation. J Immunol 144:2811-5 (1990) PMID:2319135
- Malavasi F et al. Evolution and function of the ADP ribosyl cyclase/CD38 gene family in physiology and pathology. Physiol Rev 88:841-86 (2008) doi:10.1152/physrev.00035.2007
